Organism: Synechococcus elongatus (strain ATCC 33912 / PCC 7942 / FACHB-805) (Anacystis nidulans R2)

Sub-pathway: 5-phospho-alpha-D-ribose 1-diphosphate from D-ribose 5-phosphate (route I)
Step 1 of 1: Ribose-phosphate pyrophosphokinase, gene prs (Synpcc7942_2113), UniProt Q59988, EC 2.7.6.1
  D-ribose 5-phosphate + ATP = 5-phospho-alpha-D-ribose 1-diphosphate + AMP + H(+) [RHEA:15609]
  Cofactors: Mg(2+)
  Location: Cytoplasm
  Evidence for the pathway: by sequence model

Pathway: 5-phospho-alpha-D-ribose 1-diphosphate biosynthesis (metabolic intermediate biosynthesis) in Synechococcus elongatus (strain ATCC 33912 / PCC 7942 / FACHB-805) (Anacystis nidulans R2).
